Metabolic Pathways In Immune Cell Activation And Quiescence
Metabolic Pathways In Immune Cell Activation And Quiescence. Erika L. Pearce, et al. Immunity. ;38(4):633-643. PMC3654249, F1

In this diagram colored arrows represent pathways that have been shown to be used in the cell types indicated, grey arrows indicate pathways that might be used, but have yet to be clearly defined, and dashed arrows indicate multiple steps shown in a single arrow. A. In activated neutrophils, M1 macrophages and iNOS expressing DCs stimulated with TLR agonists, Warburg metabolism dominates. ATP production and cellular survival are dependent on glycolysis, with the majority of pyruvate being converted to lactate. In this pro-glycolytic state, the PPP is active and provides NADPH for key microbicidal pathways regulated by NADPH oxidase. Under these conditions, there is little evidence for OXPHOS, but maintenance of mitochondrial potential and integrity are needed to maintain cell survival. B. Activated T cells engage OXPHOS and glycolysis. Most pyruvate is excreted as lactate, but some also enters the TCA cycle. Glutaminolysis is an important pathway in these cells as glutamine replenishes TCA cycle intermediates as they are withdrawn for biosynthesis. Metabolizing glucose in the PPP can yield both nucleotides and NADPH for lipid synthesis. C. Memory T cells, Treg cells, and alternatively activated macrophages use FAO for survival and to support function. Other pathways are depicted in grey as the extent to which they are used in these cells, if at all, has not been established. D. Overview of the TCA cycle.
